SKINT1L (Homo sapiens): relations recorded in Comparative Toxicogenomics Database

SKINT1L is affected by aflatoxin B1 [PMID 27153756]; benzo[a]pyrene [PMID 27901495].